Glutaconyl-1-CoA + H2O <=> 2-Hydroxyglutaryl-CoA
KEGG reaction R03937

## Equation
Glutaconyl-1-CoA + H2O <=> 2-Hydroxyglutaryl-CoA

## Compounds
H2O (C00001, H2O)
Glutaconyl-1-CoA (C02411, C26H40N7O19P3S)
2-Hydroxyglutaryl-CoA (C03058, C26H42N7O20P3S)

## Substrate-product pairs
Glutaconyl-1-CoA / 2-Hydroxyglutaryl-CoA (RC01032)

## Pathways
Butanoate metabolism (map00650)
Metabolic pathways (map01100)

## Enzymes
(EC 4.2.1.-)

## Cross-references
RHEA: 42451
